Signed pathway graph from BioCarta. Organism: Homo sapiens.

- Cadherin/beta-catenin/alpha-catenin/alpha-catenin/alpha-catenin/vinculin/actin promotes (+) cell-cell adhesion (process)
- SRC activates or gives rise to (+) PECAM1
- PECAM-1(P)/SHP-2 is a complex of PTPN11, PECAM1
- PECAM-1(P)/SHP-2 activates or gives rise to (+) FAK/p130CAS/SRC/CSK/paxillin/actin
- FAK/p130CAS/SRC/CSK/paxillin/actin promotes (+) cell-cell adhesion (process); cell migration (process)

Genes (4): CSK, PECAM1, PTPN11, SRC

Pathway: cell to cell adhesion signaling